DUMP biosynthesis in Escherichia coli (strain K12 / MC4100 / BW2952)

Class: Pyrimidine metabolism

Sub-pathway: dUMP from dCTP (dUTP route)
Step 1 of 2: dCTP deaminase, gene dcd (BWG_1855), UniProt C4ZSF3, EC 3.5.4.13
  dCTP + H2O + H(+) = dUTP + NH4(+) [RHEA:22680]
  Evidence for the pathway: by sequence model
Step 2 of 2: Deoxyuridine 5'-triphosphate nucleotidohydrolase, gene dut (BWG_3331), UniProt C4ZXN2, EC 3.6.1.23
  dUTP + H2O = dUMP + diphosphate + H(+) [RHEA:10248]
  Cofactors: Mg(2+)
  Function: This enzyme is involved in nucleotide metabolism: it produces dUMP, the immediate precursor of thymidine nucleotides and it decreases the intracellular concentration of dUTP so that uracil cannot be incorporated into DNA.
  Evidence for the pathway: by sequence model
